Pathway figure: Related metabolic pathway
Paper: Mechanism Investigation of Tagetes patula L. against Chronic Nonbacterial Prostatitis by Metabolomics and Network Pharmacology. Xueying Liu, et al. Molecules. 2019 Jun;24(12):2266. PMC6630244, F9
